MNXR132898: diphosphomevalonate decarboxylase

Reaction: Diphosphomevalonate decarboxylase + Trinitrophenyl-ATP = Trinitrophenyl-ATP-Diphosphomevalonate decarboxylase complex
Not balanced or not checked.
EC numbers: 4.1.1.33 (diphosphomevalonate decarboxylase)

The same reaction in each source database:
- SABIO-RK 6716: Trinitrophenyl-ATP + Diphosphomevalonate decarboxylase = Trinitrophenyl-ATP-Diphosphomevalonate decarboxylase complex
